EC 1.3.1.85: crotonyl-CoA carboxylase/reductase (BRENDA)
Synonyms: 2-octenoyl-CoA carboxylase/reductase, AntE, CCR, CCR1, CCRC, crotonyl-CoA carboxylase/reductase, crotonyl-CoA reductase (carboxylating), crotonyl-CoA reductase-carboxylase, pteB, rimJ
BRENDA pathways: ethylmalonyl-CoA pathway
KEGG pathways: Glyoxylate and dicarboxylate metabolism; Microbial metabolism in diverse environments
MetaCyc pathways: crotonyl-CoA/ethylmalonyl-CoA/hydroxybutyryl-CoA cycle (engineered); ethylmalonyl-CoA pathway

Protein:
- Cereibacter sphaeroides 2.4.1, Methylorubrum extorquens AM1, Cereibacter sphaeroides, Methylorubrum extorquens, Streptomyces coelicolor, Methylorubrum extorquens ATCC 14718 / DSM 1338 / JCM 2805 / NCIMB 9133 / AM1, Streptomyces tsukubensis, Streptomyces tsukubensis NRRL 18488, Streptomyces ambofaciens, Streptomyces ambofaciens ATCC23877 [Erb 2007, Alber 2010, Erb 2009, Hu 2012, Blazic 2015, Ray 2016]
- strain A3; Streptomyces coelicolor [Erb 2007]
- antE (M1SQA1); Streptomyces sp., Streptomyces sp. NRRL 2288 [Zhang 2014, Zhang 2015]
- ccr (B8XVS5); Cereibacter sphaeroides [Schneider 2012]
- ccr1 (E4N096); Kitasatospora setae, Kitasatospora setae ATCC 33774 [Stoffel 2019]
- pteB (Q79ZT3); Streptomyces avermitilis [Yoo 2011]
- rimJ (Q6T2B7) (variant 108); Streptomyces diastaticus [Escudero 2015]

Natural substrates and products:
- (E)-crotonyl-CoA + CO2 + NADPH + H+ <=> (2S)-ethylmalonyl-CoA + NADP+ (100% relative specific activity, the carboxylation reaction is the physiologically relevant reaction); Cereibacter sphaeroides [Erb 2009]
- crotonyl-CoA + CO2 + NADPH + H+ -> (2S)-ethylmalonyl-CoA + NADP+; Streptomyces sp., Streptomyces sp. NRRL 2288, Streptomyces tsukubensis, Streptomyces tsukubensis NRRL 18488, Streptomyces diastaticus [Zhang 2014, Blazic 2015, Escudero 2015]
- crotonyl-CoA + CO2 + NADPH + H+ -> ?; Streptomyces ambofaciens, Streptomyces ambofaciens ATCC23877 [Ray 2016]

Substrates and products:
- does not reduce crotonyl-N-acetylcysteamine, methacryloyl-CoA, 6-hydroxycylohex-1-ene-1-carboxyl-CoA, cyclo-hexa-1,5-diene-1-carboxyl-CoA, acetoacetyl-CoA, propionyl-CoA, (R)-3-hydroxybutyryl-CoA, (S)-3-hydroxybutyryl-CoA (less than 1% specific activity); Cereibacter sphaeroides [Erb 2009]
- the enzyme also catalyzes the reduction of crotonyl-CoA to butyryl-CoA in the absence of CO2, but with only about one tenth of the maximum rate; Cereibacter sphaeroides, Streptomyces coelicolor, Methylorubrum extorquens [Alber 2010]
- the enzyme catalyzes the reduction of crotonyl-CoA to butyryl-CoA as a side reaction, but only in the absence of CO2 and at low catalytic efficiency; Kitasatospora setae, Kitasatospora setae ATCC 33774 [Stoffel 2019]
- (2E)-3-cyclohexylprop-2-enoyl-CoA + NADPH + CO2 + H+ -> (2S)-2-carboxy-3-cyclohexylpropanoyl-CoA + NADP+; Streptomyces sp., Streptomyces sp. NRRL 2288 [Zhang 2014]
- (2E)-4-methylhex-2-enoyl-CoA + NADPH + CO2 + H+ -> [(2R)-2-methylbutyl]propanedioyl-CoA + NADP+; Streptomyces sp., Streptomyces sp. NRRL 2288 [Zhang 2014]
- (2E)-5-chloropent-2-enoyl-CoA + NADPH + CO2 + H+ -> (2S)-2-carboxy-5-chloropentanoyl-CoA + NADP+; Streptomyces sp., Streptomyces sp. NRRL 2288 [Zhang 2014]
- (2E)-5-methylhex-2-enoyl-CoA + NADPH + CO2 + H+ -> (2S)-(3-methylbutyl)propanedioyl-CoA + NADP+; Streptomyces sp., Streptomyces sp. NRRL 2288 [Zhang 2014]
- (2E)-6-methyloct-2-enoyl-CoA + NADPH + CO2 + H+ -> (2S)-2-carboxy-6-methyloctanoyl-CoA + NADP+; Streptomyces sp. [Zhang 2014]
- (2E)-hept-2-en-6-ynoyl-CoA + NADPH + CO2 + H+ -> (2S)-2-craboxy-hept-6-ynoyl-CoA + NADP+; Streptomyces sp. [Zhang 2014]
- (2E)-hex-2-enoyl-CoA + NADPH + CO2 + H+ -> (S)-2-butylpropanedioyl-CoA + NADP+; Streptomyces sp. [Zhang 2014]
- (2E)-oct-2-enoyl-CoA + NADPH + CO2 + H+ -> (2S)-2-carboxyoctanoyl-CoA + NADP+; Streptomyces sp., Streptomyces ambofaciens, Streptomyces ambofaciens ATCC23877 [Zhang 2014, Ray 2016]
- (E)-crotonyl-CoA + NADPH + H+ -> butyryl-CoA + NADP+ (10% of maximal activity (compared with vmax of crotonyl-CoA carboxylation)); Cereibacter sphaeroides [Erb 2009]
- 3-indolylacryloyl-CoA + NADPH + CO2 + H+ -> indolylmethylmalonyl-CoA + NADP+; Streptomyces sp., Streptomyces sp. NRRL 2288 [Zhang 2015]
- 4-coumaroyl-CoA + NADPH + CO2 + H+ -> (2S)2-carboxy-3-(4-hydroxyphenyl)propionyl-CoA + NADP+; Streptomyces sp., Streptomyces sp. NRRL 2288 [Zhang 2015]
- acryloyl-CoA + CO2 + NADPH + H+ -> methylmalonyl-CoA + NADP+ (acryloyl-CoA is accepted as an alternative substrate analogue by the enzyme with 40% relative activity (compared with vmax of crotonyl-CoA carboxylation)); Cereibacter sphaeroides [Erb 2009]
- cinnamoyl-CoA + NADPH + CO2 + H+ -> (2S)2-carboxy-3-phenylpropionyl-CoA + NADP+; Streptomyces sp., Streptomyces sp. NRRL 2288 [Zhang 2015]
- crotonyl-CoA + CO2 + NADPH + H+ -> (2S)-ethylmalonyl-CoA + NADP+; Kitasatospora setae, Kitasatospora setae ATCC 33774 [Stoffel 2019]
- crotonyl-CoA + CO2 + NADPH + H+ <=> (2S)-ethylmalonyl-CoA + NADP+; Cereibacter sphaeroides, Streptomyces coelicolor, Methylorubrum extorquens [Alber 2010]
- crotonyl-CoA + CO2 + NADPH + H+ <=> (2S)-ethylmalonyl-CoA + NADP+ (crotonyl-CoA is the best substrate); Streptomyces coelicolor, Methylorubrum extorquens AM1, Cereibacter sphaeroides 2.4.1 [Erb 2007]
- crotonyl-CoA + NADPH + CO2 + H+ -> (2S)-ethylmalonyl-CoA + NADP+; Streptomyces sp., Streptomyces sp. NRRL 2288 [Zhang 2015]
- crotonyl-CoA + NADPH + H+ -> ?; Streptomyces avermitilis [Yoo 2011]
- crotonyl-CoA + NADPH + H+ => butyryl-CoA + NADP+ (reduction at low rate); Streptomyces coelicolor, Methylorubrum extorquens AM1, Cereibacter sphaeroides 2.4.1 [Erb 2007]
- decanoyl-CoA + NADPH + H+ -> ?; Streptomyces avermitilis [Yoo 2011]
- hexanoyl-CoA + NADPH + H+ -> ?; Streptomyces avermitilis [Yoo 2011]
- octanoyl-CoA + NADPH + H+ -> ?; Streptomyces avermitilis [Yoo 2011]

Cofactors:
- NADP+; Cereibacter sphaeroides, Streptomyces coelicolor, Methylorubrum extorquens [Alber 2010]
- NADPH; Streptomyces coelicolor, Methylorubrum extorquens AM1, Cereibacter sphaeroides 2.4.1, Cereibacter sphaeroides, Methylorubrum extorquens, Streptomyces avermitilis, Streptomyces sp., Streptomyces tsukubensis, Streptomyces ambofaciens, Streptomyces diastaticus, Kitasatospora setae [Erb 2007, Alber 2010, Erb 2009, Yoo 2011, Zhang 2014, Zhang 2015, Blazic 2015, Ray 2016, Escudero 2015, Stoffel 2019]

Metals and ions:
- comprehensive metal analysis of crotonyl-CoA carboxylase/reductase by plasma emission spectroscopy indicates the absence of any metals; Methylorubrum extorquens AM1, Cereibacter sphaeroides 2.4.1 [Erb 2007]

Activators (+):
- acetate (activity is upregulated during photoheterotrophic growth on acetate compared to the activities during growth on succinate); Cereibacter sphaeroides [Schneider 2012]

KM:
- 0.01 mM for crotonyl-CoA (mutant enzyme F170Y, at pH 8.0 and 30°C); Kitasatospora setae [Stoffel 2019]
- 0.011 mM for NADPH (mutant enzyme F170A, at pH 8.0 and 30°C); Kitasatospora setae [Stoffel 2019]
- 0.0134 mM for crotonyl-CoA (mutant enzyme T82D, at pH 8.0 and 30°C); Kitasatospora setae [Stoffel 2019]
- 0.021 mM for crotonyl-CoA (wild type enzyme, at pH 8.0 and 30°C); Kitasatospora setae [Stoffel 2019]
- 0.022 mM for NADPH (mutant enzyme H365N, at pH 8.0 and 30°C); Kitasatospora setae [Stoffel 2019]
- 0.0298 mM for crotonyl-CoA (mutant enzyme H365N, at pH 8.0 and 30°C); Kitasatospora setae [Stoffel 2019]
- 0.03 mM for CO2 (mutant enzyme T82D, at pH 8.0 and 30°C); Kitasatospora setae [Stoffel 2019]
- 0.03 mM for NADPH (mutant enzyme S119A, at pH 8.0 and 30°C); Kitasatospora setae [Stoffel 2019]
- 0.031 mM for crotonyl-CoA (mutant enzyme F170A, at pH 8.0 and 30°C); Kitasatospora setae [Stoffel 2019]
- 0.036 mM for crotonyl-CoA (mutant enzyme S119A, at pH 8.0 and 30°C); Kitasatospora setae [Stoffel 2019]
- 0.036 mM for NADPH (mutant enzyme F170Y, at pH 8.0 and 30°C); Kitasatospora setae [Stoffel 2019]
- 0.037 mM for NADPH (wild type enzyme, at pH 8.0 and 30°C); Kitasatospora setae [Stoffel 2019]
- 0.052 mM for NADPH (mutant enzyme T82D, at pH 8.0 and 30°C); Kitasatospora setae [Stoffel 2019]
- 0.08 mM for CO2 (mutant enzyme S119A, at pH 8.0 and 30°C); Kitasatospora setae [Stoffel 2019]
- 0.089 mM for cinnamoyl-CoA (mutant enzyme V350G, pH and temperature not specified in the publication); Streptomyces sp. [Zhang 2015]
- 0.09 mM for CO2 (wild type enzyme, at pH 8.0 and 30°C); Kitasatospora setae [Stoffel 2019]
- 0.112 mM for NADPH (mutant enzyme E171A, at pH 8.0 and 30°C); Kitasatospora setae [Stoffel 2019]
- 0.14 mM for 4-coumaroyl-CoA (mutant enzyme V350A, pH and temperature not specified in the publication); Streptomyces sp. [Zhang 2015]
- 0.15 mM for CO2 (mutant enzyme F170Y, at pH 8.0 and 30°C); Kitasatospora setae [Stoffel 2019]
- 0.155 mM for CO2 (mutant enzyme E171A, at pH 8.0 and 30°C); Kitasatospora setae [Stoffel 2019]
- 0.2 mM for (2S)-ethylmalonyl-CoA (in 100 mM Tris-HCl buffer (pH 7.9), temperature not specified in the publication); Cereibacter sphaeroides 2.4.1 [Erb 2007]
- 0.2 mM for (E)-crotonyl-CoA (for reduction, pH and temperature not specified in the publication); Cereibacter sphaeroides [Erb 2009]
- 0.2 mM for 4-coumaroyl-CoA (mutant enzyme V350G, pH and temperature not specified in the publication); Streptomyces sp. [Zhang 2015]
- 0.2 mM for CO2 (at pH 7.8, temperature not specified in the publication); Cereibacter sphaeroides [Erb 2009]
- 0.2 mM for CO2 (in 100 mM Tris-HCl buffer (pH 7.9), temperature not specified in the publication); Cereibacter sphaeroides 2.4.1 [Erb 2007]
- 0.38 mM for cinnamoyl-CoA (wild type enzyme, pH and temperature not specified in the publication); Streptomyces sp. [Zhang 2015]
- 0.4 mM for (E)-crotonyl-CoA (for reductive carboxylation, pH and temperature not specified in the publication); Cereibacter sphaeroides [Erb 2009]
- 0.4 mM for crotonyl-CoA (in 100 mM Tris-HCl buffer (pH 7.9), temperature not specified in the publication); Cereibacter sphaeroides 2.4.1 [Erb 2007]
- 0.49 mM for crotonyl-CoA (mutant enzyme V350F, pH and temperature not specified in the publication); Streptomyces sp. [Zhang 2015]
- 0.5 mM for acryloyl-CoA (pH and temperature not specified in the publication); Cereibacter sphaeroides [Erb 2009]
- 0.5 mM for crotonyl-CoA (mutant enzyme E171A, at pH 8.0 and 30°C); Kitasatospora setae [Stoffel 2019]
- 0.7 mM for NADPH (in 100 mM Tris-HCl buffer (pH 7.9), temperature not specified in the publication); Cereibacter sphaeroides 2.4.1 [Erb 2007]
- 0.7 mM for NADPH (pH and temperature not specified in the publication); Cereibacter sphaeroides [Erb 2009]
- 1.17 mM for crotonyl-CoA (mutant enzyme V350G, pH and temperature not specified in the publication); Streptomyces sp. [Zhang 2015]
- 1.21 mM for crotonyl-CoA (mutant enzyme V350A, pH and temperature not specified in the publication); Streptomyces sp. [Zhang 2015]
- 1.31 mM for CO2 (mutant enzyme H365N, at pH 8.0 and 30°C); Kitasatospora setae [Stoffel 2019]
- 1.31 mM for crotonyl-CoA (mutant enzyme A182L, pH and temperature not specified in the publication); Streptomyces sp. [Zhang 2015]
- 1.58 mM for crotonyl-CoA (wild type enzyme, pH and temperature not specified in the publication); Streptomyces sp. [Zhang 2015]

kcat:
- 0.0675 s-1 for crotonyl-CoA (mutant enzyme V350G, pH and temperature not specified in the publication); Streptomyces sp. [Zhang 2015]
- 0.0688 s-1 for cinnamoyl-CoA (wild type enzyme, pH and temperature not specified in the publication); Streptomyces sp. [Zhang 2015]
- 0.0735 s-1 for 4-coumaroyl-CoA (mutant enzyme V350A, pH and temperature not specified in the publication); Streptomyces sp. [Zhang 2015]
- 0.0877 s-1 for cinnamoyl-CoA (mutant enzyme V350G, pH and temperature not specified in the publication); Streptomyces sp. [Zhang 2015]
- 0.109 s-1 for 4-coumaroyl-CoA (mutant enzyme V350G, pH and temperature not specified in the publication); Streptomyces sp. [Zhang 2015]
- 0.1197 s-1 for crotonyl-CoA (mutant enzyme V350A, pH and temperature not specified in the publication); Streptomyces sp. [Zhang 2015]
- 0.1263 s-1 for crotonyl-CoA (mutant enzyme V350F, pH and temperature not specified in the publication); Streptomyces sp. [Zhang 2015]
- 0.1519 s-1 for crotonyl-CoA (mutant enzyme A182L, pH and temperature not specified in the publication); Streptomyces sp. [Zhang 2015]
- 0.157 s-1 for NADPH (mutant enzyme T82D, at pH 8.0 and 30°C); Kitasatospora setae [Stoffel 2019]
- 0.17 s-1 for CO2 (mutant enzyme T82D, at pH 8.0 and 30°C); Kitasatospora setae [Stoffel 2019]
- 0.172 s-1 for crotonyl-CoA (mutant enzyme T82D, at pH 8.0 and 30°C); Kitasatospora setae [Stoffel 2019]
- 0.1755 s-1 for crotonyl-CoA (wild type enzyme, pH and temperature not specified in the publication); Streptomyces sp. [Zhang 2015]
- 1.32 s-1 for CO2 (mutant enzyme S119A, at pH 8.0 and 30°C); Kitasatospora setae [Stoffel 2019]
- 1.47 s-1 for NADPH (mutant enzyme S119A, at pH 8.0 and 30°C); Kitasatospora setae [Stoffel 2019]
- 1.79 s-1 for crotonyl-CoA (mutant enzyme S119A, at pH 8.0 and 30°C); Kitasatospora setae [Stoffel 2019]
- 103 s-1 for crotonyl-CoA (wild type enzyme, at pH 8.0 and 30°C); Kitasatospora setae [Stoffel 2019]
- 104 s-1 for (2S)-ethylmalonyl-CoA (in 100 mM Tris-HCl buffer (pH 7.9), temperature not specified in the publication); Cereibacter sphaeroides 2.4.1 [Erb 2007]
- 11 s-1 for NADPH (mutant enzyme F170A, at pH 8.0 and 30°C); Kitasatospora setae [Stoffel 2019]
- 5 s-1 for crotonyl-CoA (mutant enzyme H365N, at pH 8.0 and 30°C); Kitasatospora setae [Stoffel 2019]
- 5.1 s-1 for CO2 (mutant enzyme E171A, at pH 8.0 and 30°C); Kitasatospora setae [Stoffel 2019]
- 5.1 s-1 for crotonyl-CoA (mutant enzyme E171A, at pH 8.0 and 30°C); Kitasatospora setae [Stoffel 2019]
- 56 s-1 for CO2 (mutant enzyme F170Y, at pH 8.0 and 30°C); Kitasatospora setae [Stoffel 2019]
- 56 s-1 for NADPH (mutant enzyme F170Y, at pH 8.0 and 30°C); Kitasatospora setae [Stoffel 2019]
- 6 s-1 for NADPH (mutant enzyme E171A, at pH 8.0 and 30°C); Kitasatospora setae [Stoffel 2019]
- 7.4 s-1 for CO2 (mutant enzyme H365N, at pH 8.0 and 30°C); Kitasatospora setae [Stoffel 2019]
- 78 s-1 for CO2 (wild type enzyme, at pH 8.0 and 30°C); Kitasatospora setae [Stoffel 2019]
- 8.1 s-1 for NADPH (mutant enzyme H365N, at pH 8.0 and 30°C); Kitasatospora setae [Stoffel 2019]
- 8.3 s-1 for crotonyl-CoA (mutant enzyme F170A, at pH 8.0 and 30°C); Kitasatospora setae [Stoffel 2019]
- 83 s-1 for crotonyl-CoA (mutant enzyme F170Y, at pH 8.0 and 30°C); Kitasatospora setae [Stoffel 2019]
- 86 s-1 for NADPH (wild type enzyme, at pH 8.0 and 30°C); Kitasatospora setae [Stoffel 2019]

kcat/KM:
- 0.0583 mM-1 s-1 for crotonyl-CoA (mutant enzyme V350G, pH and temperature not specified in the publication); Streptomyces sp. [Zhang 2015]
- 0.111 mM-1 s-1 for crotonyl-CoA (wild type enzyme, pH and temperature not specified in the publication); Streptomyces sp. [Zhang 2015]
- 0.115 mM-1 s-1 for crotonyl-CoA (mutant enzyme A182L, pH and temperature not specified in the publication); Streptomyces sp. [Zhang 2015]
- 0.18 mM-1 s-1 for cinnamoyl-CoA (wild type enzyme, pH and temperature not specified in the publication); Streptomyces sp. [Zhang 2015]
- 0.257 mM-1 s-1 for crotonyl-CoA (mutant enzyme V350A, pH and temperature not specified in the publication); Streptomyces sp. [Zhang 2015]
- 0.257 mM-1 s-1 for crotonyl-CoA (mutant enzyme V350F, pH and temperature not specified in the publication); Streptomyces sp. [Zhang 2015]
- 0.525 mM-1 s-1 for 4-coumaroyl-CoA (mutant enzyme V350A, pH and temperature not specified in the publication); Streptomyces sp. [Zhang 2015]
- 0.545 mM-1 s-1 for 4-coumaroyl-CoA (mutant enzyme V350G, pH and temperature not specified in the publication); Streptomyces sp. [Zhang 2015]
- 0.985 mM-1 s-1 for cinnamoyl-CoA (mutant enzyme V350G, pH and temperature not specified in the publication); Streptomyces sp. [Zhang 2015]
- 520 mM-1 s-1 for (2S)-ethylmalonyl-CoA (in 100 mM Tris-HCl buffer (pH 7.9), temperature not specified in the publication); Cereibacter sphaeroides 2.4.1 [Erb 2007]

Function:
- metabolism (crotonyl-CoA carboxylase/reductase is the key enzyme of the ethylmalonyl-CoA pathway); Streptomyces coelicolor, Methylorubrum extorquens AM1, Cereibacter sphaeroides 2.4.1 [Erb 2007]
- metabolism (the unique reductive carboxylation of crotonyl-CoA by the enzyme crotonyl-CoA carboxylase/reductase can be considered the committed step for acetyl-CoA assimilation by the ethylmalonyl-CoA pathway); Cereibacter sphaeroides, Streptomyces coelicolor, Methylorubrum extorquens [Alber 2010]
- physiological function (crotonyl-CoA carboxylase/reductase, a key enzyme of the ethylmalonyl-CoA pathway for acetyl-CoA assimilation, is not essential for growth with 3-hydroxypropionate); Cereibacter sphaeroides [Schneider 2012]

Expression:
- TetR-type activator CcrR regulates the expression of crotonyl-CoA reductase/carboxylase. A ccrR null mutant strain ismpaired in its ability to grow on C1 and C2 compounds, correlating with the reduced activity of crotonyl-CoA reductase/carboxylase. The activity of the promoter required for ccr expression decreases as much as 50% in the absence of ccrR compared to wild-type. CcrR directly binds to the region upstream of the katA-ccr promoter; Methylorubrum extorquens [Hu 2012]
- up-regulated (although the reaction is reversible, the activity of crotonyl-CoA carboxylase/reductase is up-regulated at least 60fold for Rhodobacter sphaeroides during growth with acetate versus succinate); Cereibacter sphaeroides, Streptomyces coelicolor, Methylorubrum extorquens [Alber 2010]

Source tissue:
- culture condition:acetate-grown cell; Cereibacter sphaeroides 2.4.1 [Erb 2007]
- culture condition:butyrate-grown cell; Streptomyces coelicolor [Erb 2007]
- culture condition:methanol-grown cell; Methylorubrum extorquens AM1 [Erb 2007]

Variants:
- A182G (inactive); Streptomyces sp. [Zhang 2015]
- A182L (the mutant with increased activity selectively catalyzes carboxylation over the regular reduction reaction); Streptomyces sp. [Zhang 2015]
- E171A (the mutant shows reduced activity compared to the wild type enzyme); Kitasatospora setae [Stoffel 2019]
- F170A (in the mutant, the carboxylation activity is decreased to 17% at the expense of increased reduction side reactivity compared to the wild type enzyme); Kitasatospora setae [Stoffel 2019]
- F170Y (the mutant shows a slightly increased substrate inhibition, but otherwise very similar kinetic parameters as the wild type enzyme); Kitasatospora setae [Stoffel 2019]
- H365N (the mutant shows a 20fold decreased activity compared with the wild type enzyme but still displays 93% of carboxylated product, even though the KM for CO2 is raised by more than 1 order of magnitude); Kitasatospora setae [Stoffel 2019]
- N81L (the interaction of the enzyme with CO2 is severely disturbed by the N81L mutation. Stereospecificity of butyryl-CoA formation is almost completely lost in the mutant compared with the wild type enzyme); Kitasatospora setae [Stoffel 2019]
- S119A (the mutant shows almost full carboxylation, but at more than 50fold reduced turnover frequency as compared to the wild type enzyme); Kitasatospora setae [Stoffel 2019]
- T82D (the mutant shows almost full carboxylation, but at more than 50fold reduced turnover frequency as compared to the wild type enzyme); Kitasatospora setae [Stoffel 2019]
- V350A (the mutant shows increased activity compared to the wild type enzyme); Streptomyces sp. [Zhang 2015]
- V350F (the mutant shows increased activity compared to the wild type enzyme); Streptomyces sp. [Zhang 2015]
- V350G (the mutant shows increased activity compared to the wild type enzyme); Streptomyces sp. [Zhang 2015]

Subunits:
- homodimer (2 * 47000, gel filtration); Cereibacter sphaeroides [Erb 2009]
- homodimer (2 * 47700, gel filtration); Cereibacter sphaeroides 2.4.1 [Erb 2007]
- homotetramer (4 * 47000, SDS-PAGE); Streptomyces sp. [Zhang 2014]

Molecular weight:
- 105000 Da (gel filtration); Cereibacter sphaeroides 2.4.1, Cereibacter sphaeroides [Erb 2007, Erb 2009]
- 143000 Da (gel filtration); Streptomyces sp. [Zhang 2014]
- 47000 Da (2 * 47000, gel filtration); Cereibacter sphaeroides [Erb 2009]
- 47000 Da (4 * 47000, SDS-PAGE); Streptomyces sp. [Zhang 2014]
- 47700 Da (2 * 47700, gel filtration); Cereibacter sphaeroides 2.4.1 [Erb 2007]

pH optimum:
- 7.5 (assay at); Streptomyces avermitilis [Yoo 2011]
- 7.5-8; Cereibacter sphaeroides [Erb 2009]

Temperature optimum:
- 37 °C (assay at); Streptomyces avermitilis [Yoo 2011]

Crystal structure:
- apoenzyme and in complex with NADPH and (2S)-ethylmalonyl-CoA, sitting drop vapor diffusion method, using 100 mM Tris pH 8.0 and 20% (w/v) poly (acrylic acid sodium salt) 5100; Kitasatospora setae [Stoffel 2019]
- sitting drop vapor diffusion method, using 100 mM CAPS-NaOH pH 10.0, 38% (v/v) PEG 400; Streptomyces sp. [Zhang 2014]

Cloning:
- expressed in Escherichia coli; Streptomyces avermitilis [Yoo 2011]
- expressed in Escherichia coli BL21 AI (DE3) cells; Kitasatospora setae [Stoffel 2019]
- expressed in Escherichia coli BL21(DE3) cells; Cereibacter sphaeroides 2.4.1 [Erb 2007]
- expressed in Escherichia coli BLR(DE3) cells; Streptomyces sp. [Zhang 2014]
- expressed in Escherichia coli JM101 cells; Streptomyces diastaticus [Escudero 2015]

Purification:
- DEAE-Sepharose column chromatography and Cibacron Blue 3GA agarose column chromatography; Cereibacter sphaeroides 2.4.1 [Erb 2007]
- HisTrap column chromatography; Kitasatospora setae [Stoffel 2019]
- Ni-NTA column chromatography and Superdex 200HR gel filtration; Streptomyces sp. [Zhang 2014]

Names used:
- 2-octenoyl-CoA carboxylase/reductase; Streptomyces avermitilis [Yoo 2011]
- AntE; Streptomyces sp. [Zhang 2014, Zhang 2015]
- CCR; Cereibacter sphaeroides, Methylorubrum extorquens, Streptomyces sp., Streptomyces tsukubensis, Streptomyces diastaticus, Kitasatospora setae [Erb 2009, Schneider 2012, Hu 2012, Zhang 2014, Zhang 2015, Blazic 2015, Escudero 2015, Stoffel 2019]
- CCR1; Streptomyces tsukubensis [Blazic 2015]
- CCRC; Streptomyces ambofaciens [Ray 2016]
- crotonyl-CoA carboxylase/reductase; Streptomyces sp., Streptomyces tsukubensis, Streptomyces diastaticus [Zhang 2014, Zhang 2015, Blazic 2015, Escudero 2015]
- crotonyl-CoA reductase-carboxylase; Streptomyces ambofaciens [Ray 2016]
- ECR; Kitasatospora setae [Stoffel 2019]
- enoyl-CoA carboxylase/reductase; Kitasatospora setae [Stoffel 2019]
- pteB; Streptomyces avermitilis [Yoo 2011]
- rimJ; Streptomyces diastaticus [Escudero 2015]

References:
[Erb 2007] Erb, T.J.; Berg, I.A.; Brecht, V.; Mueller, M.; Fuchs, G.; Alber, B.E. Synthesis of C5-dicarboxylic acids from C2-units involving crotonyl-CoA carboxylase/reductase: the ethylmalonyl-CoA pathway (2007), Proc. Natl. Acad. Sci. USA, 104, 10631-10636.
[Alber 2010] Alber, B.E. Biotechnological potential of the ethylmalonyl-CoA pathway (2010), Appl. Microbiol. Biotechnol., 89, 17-25.
[Erb 2009] Erb, T.J.; Brecht, V.; Fuchs, G.; Muller, M.; Alber, B.E. Carboxylation mechanism and stereochemistry of crotonyl-CoA carboxylase/reductase, a carboxylating enoyl-thioester reductase (2009), Proc. Natl. Acad. Sci. USA, 106, 8871-8876.
[Yoo 2011] Yoo, H.G.; Kwon, S.Y.; Kim, S.; Karki, S.; Park, Z.Y.; Kwon, H.J. Characterization of 2-octenoyl-CoA carboxylase/reductase utilizing pteB from Streptomyce avermitilis (2011), Biosci. Biotechnol. Biochem., 75, 1191-1193.
[Schneider 2012] Schneider, K.; Asao, M.; Carter, M.S.; Alber, B.E. Rhodobacter sphaeroides uses a reductive route via propionyl coenzyme A to assimilate 3-hydroxypropionate (2012), J. Bacteriol., 194, 225-232.
[Hu 2012] Hu, B.; Lidstrom, M. CcrR, a TetR family transcriptional regulator, activates the transcription of a gene of the Ethylmalonyl coenzyme A pathway in Methylobacterium extorquens AM1 (2012), J. Bacteriol., 194, 2802-2808.
[Zhang 2014] Zhang, L.; Chen, J.; Mori, T.; Yan, Y.; Liu, W.; Abe, I. Crystallization and preliminary X-ray diffraction analysis of AntE, a crotonyl-CoA carboxylase/reductase from Streptomyces sp. NRRL 2288 (2014), Acta Crystallogr. Sect. F, 70, 734-737.
[Zhang 2015] Zhang, L.; Mori, T.; Zheng, Q.; Awakawa, T.; Yan, Y.; Liu, W.; Abe, I. Rational control of polyketide extender units by structure-based engineering of a crotonyl-CoA carboxylase/reductase in antimycin biosynthesis (2015), Angew. Chem. Int. Ed. Engl., 54, 13462-13465.
[Blazic 2015] Blazic, M.; Kosec, G.; Baebler, S.; Gruden, K.; Petkovic, H. Roles of the crotonyl-CoA carboxylase/reductase homologues in acetate assimilation and biosynthesis of immunosuppressant FK506 in Streptomyces tsukubaensis (2015), Microb. Cell Fact., 14, 164.
[Ray 2016] Ray, L.; Valentic, T.R.; Miyazawa, T.; Withall, D.M.; Song, L.; Milligan, J.C.; Osada, H.; Takahashi, S.; Tsai, S.C.; Challis, G.L. A crotonyl-CoA reductase-carboxylase independent pathway for assembly of unusual alkylmalonyl-CoA polyketide synthase extender units (2016), Nat. Commun., 7, 13609.
[Escudero 2015] Escudero, L.; Al-Refai, M.; Nieto, C.; Laatsch, H.; Malpartida, F.; Seco, E.M. New rimocidin/CE-108 derivatives obtained by a crotonyl-CoA carboxylase/reductase gene disruption in Streptomyces diastaticus var. 108: substrates for the polyene carboxamide synthase PcsA (2015), PLoS ONE, 10, e0135891.
[Stoffel 2019] Stoffel, G.M.M.; Saez, D.A.; DeMirci, H.; Voegeli, B.; Rao, Y.; Zarzycki, J.; Yoshikuni, Y.; Wakatsuki, S.; Voehringer-Martinez, E.; Erb, T.J. Four amino acids define the CO2 binding pocket of enoyl-CoA carboxylases/reductases (2019), Proc. Natl. Acad. Sci. USA, 116, 13964-13969 .